bakuchiol
organism not stated, Comparative Toxicogenomics Database, MeSH C012765

Interactions in context:
- CYP1A2 protein results in increased metabolism of bakuchiol (PMID 26712081)
